Reactions and enzymes of one metabolic pathway
1. CTP + sn-glycerol 3-phosphate = diphosphate + CDP-glycerol
   enzyme: L-glutamine-phosphate cytidylyltransferase (EC 2.7.7.103); glycerol-3-phosphate cytidylyltransferase (EC 2.7.7.39) [Bacillus subtilis subsp. subtilis str. 168 tagD]
   note: natural substrates
   ids: KEGG R00856; MetaCyc 2.7.7.39-RXN; BRENDA BR48081,BS359875
2. P. gingivalis Kdo2-lipid A (penta-acylated, bis-phosphorylated) + CDP-glycerol = P. gingivalis phosphoglycerol-lipid A (penta-acylated) + CMP + H+
   enzyme:  (EC 2.7.8)
   note: natural substrates, generic, protein
   ids: MetaCyc RXN-22255
3. P. gingivalis phosphoglycerol-lipid A (penta-acylated) + UDP-alpha-D-allosamine = P. gingivalis allosaminyl-phosphoglycerol-lipid A (penta-acylated) + UDP + H+
   enzyme:  (EC 2.4.1)
   note: natural substrates, generic
   ids: MetaCyc RXN-22256
4. GDP-alpha-D-mannose + P. gingivalis alpha-D-mannosyl-[allosaminyl]-phosphoglycerol-lipid A (penta-acylated) = P. gingivalis (alpha-D-mannosyl)4-[allosaminyl]-phosphoglycerol-lipid A (penta-acylated) + GDP + H+
   enzyme:  (EC 2.4.1)
   note: natural substrates, generic
   ids: MetaCyc RXN-22257
5. GDP-alpha-D-mannose + P. gingivalis uncapped core I-lipid A (penta-acylated) = P. gingivalis capped core I-lipid A (penta-acylated) + GDP + H+
   enzyme:  (EC 2.4.1)
   note: natural substrates, generic
   ids: MetaCyc RXN-22259
6. GDP-alpha-D-mannose + P. gingivalis allosaminyl-phosphoglycerol-lipid A (penta-acylated) = P. gingivalis alpha-D-mannosyl-[allosaminyl]-phosphoglycerol-lipid A (penta-acylated) + GDP + H+
   enzyme:  (EC 2.4.1)
   note: natural substrates, generic
   ids: MetaCyc RXN-22260
7. phosphatidylethanolamine + P. gingivalis (alpha-D-mannosyl)4-[allosaminyl]-phosphoglycerol-lipid A (penta-acylated) = 1,2-diacyl-sn-glycerol + P. gingivalis uncapped core I-lipid A (penta-acylated)
   enzyme:  (EC 2.7.8)
   note: natural substrates, generic
   ids: MetaCyc RXN-22258
Gene names in square brackets are Swiss-Prot proteins with that EC number.

Pathway: lipid A-core biosynthesis (P. gingivalis) (MetaCyc pathway; reactions matched in BKMS-react)